Caption: Degradation pathways of PAT under the activity of plasma-activated water (PAW), as suggested by Xue et al. [124]
Paper: A New Frontier in Food Safety: Cold Plasma Strategies for Effective Control of Fungi and Mycotoxins. Eva María Mateo, et al. Toxins (Basel). 2026 Jun;18(6). PMC13307646, F19
Pathway figure: Degradation pathways of PAT under the activity of plasma-activated water (PAW), as suggested by Xue et al
